Glucose and fatty acid metabolism in the cardiomyocyte
Diabetes, perioperative ischaemia and volatile anaesthetics: consequences of derangements in myocardial substrate metabolism. Charissa E van den Brom, et al. Cardiovasc Diabetol. 2013;12:42-42. PMC3599199, F1

Glucose and fatty acid metabolism in the cardiomyocyte. Glucose uptake into the cell occurs through the glucose transporters GLUT1 and GLUT4. Once inside, glucose is broken down into pyruvate by glycolysis. Pyruvate is subsequently transported into the mitochondria and decarboxylated to acetyl-CoA. Non-esterified fatty acids are taken up through fatty acid transporter (FAT)/CD36, fatty acid transport protein (FATP) and plasma membrane fatty acid binding protein (FABPpm). Intracellular fatty acids form fatty acyl-CoA and can either be esterified into triglycerides (TG) or enter the mitochondria via carnitine palmitoyl transferase (CPT-1). Fatty acyl-CoA enters the β-oxidation pathway, forming acetyl-CoA. Glucose or fatty acid-derived acetyl-CoA enters the tricarboxylic acid (TCA) cycle with entry of reducing equivalents to the electron transport chain and oxidative phosphorylation, and finally ATP is formed.

Text mining of the figure suggests these Homo sapiens genes: CD36, CHPT1, SLC2A4, SLC27A1, SLC2A1, WDTC1
